Organism: Homo sapiens

Regulation collected from pathway and interaction resources:
- AR (Androgen receptor) regulates transcription of [this gene product] [HTRIdb; PMID 20610535]

Intercellular roles and location: ecm, extracellular, intracellular, plasma membrane, secreted

Target: OTOG
Identifier: Q6ZRI0
Protein name: Otogelin